Text mining of the figure suggests these Homo sapiens genes: LDHA, RALA, PDHA1, ELOB, AMT, CREBBP, TIMP1, EPO, EGI, SLC2A1, NOS3, TEK, BCL2, HK1, GAPDH

Caption: Functional analyses of ferroptosis DEGs in Cluster 1. (A) The HIF-1 signaling pathway was significantly enriched in Cluster 1. (B) Ferroptosis DEGs enriched in the HIF-1 signaling pathway were plotted using PATHVIEW. Abbreviations: DEGs, differentially expressed genes.
Paper: Identification of Potential Ferroptosis Key Genes in the Pathogenesis of Lumbosacral Spinal Root Avulsion by RNA Sequencing and Bioinformatics Analysis. Zhibin Zhou, et al. Front Mol Biosci. 2022;9:902607. PMC9389045, F6
Pathway figure: Identification of Potential Ferroptosis Key Genes in the Pathogenesis of Lumbosacral Spinal Root Avulsion by RNA Sequencing and Bioinformatics Analysis
